Organism: Saccharomyces cerevisiae S288C
EC: 2.3.1.84, 3.1.1.-
Location: Cytoplasmic
General function: Involved in carboxylesterase activity
Specific function: Displays enzymatic activity both for medium-chain fatty acid (MCFA) ethyl ester synthesis and hydrolysis (esterase activity). MCFA are toxic for yeast and this enzyme could thus be involved in their detoxification by esterification

Metabolites
Coenzyme A; Acetyl-CoA; isoamylol; isoamyl acetate; Isopentyl acetate; Isopentanol

Gene Ontology
Function: hydrolase activity, acting on ester bonds; carboxylesterase activity; catalytic activity; hydrolase activity

References
PMID 7813418, PMID 14562106, PMID 16361250

Protein: Medium-chain fatty acid ethyl ester synthase/esterase 2 (EHT1, YBR177C, UniProt P38295); also called Alcohol O-acetyltransferase, Ethanol hexanoyl transferase 1